Organism: Homo sapiens

Subunits:
Serine-protein kinase ATM (ATM, UniProt Q13315), EC 2.7.11.1. Serine/threonine protein kinase which activates checkpoint signaling upon double strand breaks (DSBs), apoptosis and genotoxic stresses such as ionizing ultraviolet A light (UVA), thereby acting as a DNA damage sensor. Recognizes the substrate consensus sequence [ST]-Q. Phosphorylates 'Ser-139' of histone variant H2AX/H2AFX at double strand breaks (DSBs), thereby regulating DNA damage response mechanism. Also plays a role in pre-B cell allelic exclusion, a process leading to expression of a single immunoglobulin heavy chain allele to enforce clonality and monospecific recognition by the B-cell antigen receptor (BCR) expressed on individual B-lymphocytes. After the introduction of DNA breaks by the RAG complex on one immunoglobulin allele, acts by mediating a repositioning of the second allele to pericentromeric heterochromatin, preventing accessibility to the RAG complex and recombination of the second allele. Also involved in signal transduction and cell cycle control. May function as a tumor suppressor. Necessary for activation of ABL1 and SAPK. Phosphorylates DYRK2, CHEK2, p53/TP53, FANCD2, NFKBIA, BRCA1, CTIP, nibrin (NBN), TERF1, RAD9 and DCLRE1C. May play a role in vesicle and/or protein transport. Could play a role in T-cell development, gonad and neurological function. Plays a role in replication-dependent histone mRNA degradation. Binds DNA ends. Phosphorylation of DYRK2 in nucleus in response to genotoxic stress prevents its MDM2-mediated ubiquitination and subsequent proteasome degradation. Phosphorylates ATF2 which stimulates its function in DNA damage response.
Breast cancer type 1 susceptibility protein (BRCA1, UniProt P38398), EC 6.3.2.-. E3 ubiquitin-protein ligase that specifically mediates the formation of 'Lys-6'-linked polyubiquitin chains and plays a central role in DNA repair by facilitating cellular responses to DNA damage. It is unclear whether it also mediates the formation of other types of polyubiquitin chains. The E3 ubiquitin-protein ligase activity is required for its tumor suppressor function. The BRCA1-BARD1 heterodimer coordinates a diverse range of cellular pathways such as DNA damage repair, ubiquitination and transcriptional regulation to maintain genomic stability. Regulates centrosomal microtubule nucleation. Required for normal cell cycle progression from G2 to mitosis. Required for appropriate cell cycle arrests after ionizing irradiation in both the S-phase and the G2 phase of the cell cycle. Involved in transcriptional regulation of P21 in response to DNA damage. Required for FANCD2 targeting to sites of DNA damage. May function as a transcriptional regulator. Inhibits lipid synthesis by binding to inactive phosphorylated ACACA and preventing its dephosphorylation. Contributes to homologous recombination repair (HRR) via its direct interaction with PALB2, fine-tunes recombinational repair partly through its modulatory role in the PALB2-dependent loading of BRCA2-RAD51 repair machinery at DNA breaks. Component of the BRCA1-RBBP8 complex which regulates CHEK1 activation and controls cell cycle G2/M checkpoints on DNA damage via BRCA1-mediated ubiquitination of RBBP8.
DNA mismatch repair protein Mlh1 (MLH1, UniProt P40692). Heterodimerizes with PMS2 to form MutL alpha, a component of the post-replicative DNA mismatch repair system (MMR). DNA repair is initiated by MutS alpha (MSH2-MSH6) or MutS beta (MSH2-MSH6) binding to a dsDNA mismatch, then MutL alpha is recruited to the heteroduplex. Assembly of the MutL-MutS-heteroduplex ternary complex in presence of RFC and PCNA is sufficient to activate endonuclease activity of PMS2. It introduces single-strand breaks near the mismatch and thus generates new entry points for the exonuclease EXO1 to degrade the strand containing the mismatch. DNA methylation would prevent cleavage and therefore assure that only the newly mutated DNA strand is going to be corrected. MutL alpha (MLH1-PMS2) interacts physically with the clamp loader subunits of DNA polymerase III, suggesting that it may play a role to recruit the DNA polymerase III to the site of the MMR. Also implicated in DNA damage signaling, a process which induces cell cycle arrest and can lead to apoptosis in case of major DNA damages. Heterodimerizes with MLH3 to form MutL gamma which plays a role in meiosis.
Replication factor C subunit 1 (RFC1, UniProt P35251)
Replication factor C subunit 2 (RFC2, UniProt P35250). The elongation of primed DNA templates by DNA polymerase delta and epsilon requires the action of the accessory proteins proliferating cell nuclear antigen (PCNA) and activator 1. This subunit binds ATP (By similarity).
Replication factor C subunit 4 (RFC4, UniProt P35249). The elongation of primed DNA templates by DNA polymerase delta and epsilon requires the action of the accessory proteins proliferating cell nuclear antigen (PCNA) and activator 1. This subunit may be involved in the elongation of the multiprimed DNA template.

Enzyme or complex: BASC (Ab 81) complex (BRCA1-associated genome surveillance complex)